IGSF10 (Homo sapiens): relations recorded in Comparative Toxicogenomics Database
Pathway Commons computed the links between genes from records about chemicals. Many just mean that two genes share a chemical or a treatment in the cited papers.

IGSF10 has its expression controlled by INS [PMID 28628672]; NOG [PMID 27188386].
IGSF10 is affected by 2,2',5,5'-tetrachlorobiphenyl [PMID 36804509]; 3-isobutyl-1-methyl-7H-xanthine [PMID 28628672]; N(alpha)-methyl-L-tryptophan [PMID 31054353]; N-Nitrosopyrrolidine [PMID 32234424]; S-(1,2-dichlorovinyl)-L-cysteine [PMID 33725128, 35811015]; benzo[a]pyrene [PMID 20106945, 21569818, 27901495, 32234424]; bisphenol A [PMID 28628672]; butanal [PMID 26079696]; cyclosporin A [PMID 20106945]; dexamethasone [PMID 28628672]; dorsomorphin [PMID 27188386]; indometacin [PMID 28628672]; iron dichloride [PMID 35984750]; mono(2-ethylhexyl) phthalate [PMID 36695872]; nickel atom [PMID 25583101]; rotenone [PMID 29955902]; silicon dioxide [PMID 25895662]; trichostatin A [PMID 24935251]; valproic acid [PMID 24383497, 24935251, 26272509, 27188386].